A KEGG ortholog group

The ortholog described above: CKLF-like MARVEL transmembrane domain-containing protein 2
KEGG ortholog K28040
Symbol: CMTM2

Genes in model organisms:
  Homo sapiens (human): CMTM2
  Mus musculus (house mouse): Cmtm2a, Cmtm2b
  Rattus norvegicus (rat): Cmtm2b, Cmtm2a
